1-hydroxy-2-oxo-3,3-bis(2-aminoethyl)-1-triazene
Homo sapiens, Comparative Toxicogenomics Database, MeSH C105351

1-hydroxy-2-oxo-3,3-bis(2-aminoethyl)-1-triazene results in increased expression of protein:
- CCL3, CXCL8 (PMID 10540334)
- CAV1 (PMID 18717816)
- SERPINE1 (PMID 18424783)

1-hydroxy-2-oxo-3,3-bis(2-aminoethyl)-1-triazene results in increased expression of mRNA:
- CXCL8 (PMID 10540334)

1-hydroxy-2-oxo-3,3-bis(2-aminoethyl)-1-triazene results in decreased activity of protein:
- MMP9 (PMID 18424783)

1-hydroxy-2-oxo-3,3-bis(2-aminoethyl)-1-triazene results in decreased expression of mRNA:
- MMP9 (PMID 18424783)

Interactions in context:
- [Tretinoin co-treated with Phenylbutyrates co-treated with 1-hydroxy-2-oxo-3,3-bis(2-aminoethyl)-1-triazene] results in increased expression of ABCB1 protein (PMID 23284745)
- [Tretinoin co-treated with Phenylbutyrates co-treated with 1-hydroxy-2-oxo-3,3-bis(2-aminoethyl)-1-triazene] results in increased expression of ACTA2 protein (PMID 23284745)
- 1-hydroxy-2-oxo-3,3-bis(2-aminoethyl)-1-triazene results in decreased phosphorylation of and results in decreased activity of AKT1 protein (PMID 18424783)
- [Oxygen deficiency co-treated with 1-hydroxy-2-oxo-3,3-bis(2-aminoethyl)-1-triazene] results in increased expression of CAV1 protein (PMID 18717816)
- [Tretinoin co-treated with Phenylbutyrates co-treated with 1-hydroxy-2-oxo-3,3-bis(2-aminoethyl)-1-triazene] results in increased expression of GATA4 protein (PMID 23284745)
- [Tretinoin co-treated with Phenylbutyrates co-treated with 1-hydroxy-2-oxo-3,3-bis(2-aminoethyl)-1-triazene] results in increased expression of GATA6 protein (PMID 23284745)
- [Tretinoin co-treated with Phenylbutyrates co-treated with 1-hydroxy-2-oxo-3,3-bis(2-aminoethyl)-1-triazene] results in decreased expression of GNL3 protein (PMID 23284745)
- [Tretinoin co-treated with Phenylbutyrates co-treated with 1-hydroxy-2-oxo-3,3-bis(2-aminoethyl)-1-triazene] results in increased expression of HCN4 protein (PMID 23284745)
- 1-hydroxy-2-oxo-3,3-bis(2-aminoethyl)-1-triazene results in decreased degradation of and results in increased activity of HIF1A protein (PMID 18424783)
- [1-hydroxy-2-oxo-3,3-bis(2-aminoethyl)-1-triazene results in decreased degradation of HIF1A protein] which results in increased phosphorylation of and results in increased activity of TP53 protein (PMID 18424783)
- HIF1A protein promotes the reaction [1-hydroxy-2-oxo-3,3-bis(2-aminoethyl)-1-triazene results in increased expression of SERPINE1 protein] (PMID 18424783)
- U 0126 promotes the reaction [1-hydroxy-2-oxo-3,3-bis(2-aminoethyl)-1-triazene results in decreased degradation of HIF1A protein] (PMID 18424783)
- [Tretinoin co-treated with Phenylbutyrates co-treated with 1-hydroxy-2-oxo-3,3-bis(2-aminoethyl)-1-triazene] results in increased expression of JAG1 protein (PMID 23284745)
- [Tretinoin co-treated with Phenylbutyrates co-treated with 1-hydroxy-2-oxo-3,3-bis(2-aminoethyl)-1-triazene] results in increased expression of KDR protein (PMID 23284745)
- [Tretinoin co-treated with Phenylbutyrates co-treated with 1-hydroxy-2-oxo-3,3-bis(2-aminoethyl)-1-triazene] results in increased expression of KIT protein (PMID 23284745)
- 1-hydroxy-2-oxo-3,3-bis(2-aminoethyl)-1-triazene results in decreased phosphorylation of and results in decreased activity of MAPK1 protein (PMID 18424783)
- 1-hydroxy-2-oxo-3,3-bis(2-aminoethyl)-1-triazene results in decreased phosphorylation of and results in decreased activity of MAPK3 protein (PMID 18424783)
- [Tretinoin co-treated with Phenylbutyrates co-treated with 1-hydroxy-2-oxo-3,3-bis(2-aminoethyl)-1-triazene] results in increased expression of MIR140 mRNA (PMID 23284745)
- [Tretinoin co-treated with Phenylbutyrates co-treated with 1-hydroxy-2-oxo-3,3-bis(2-aminoethyl)-1-triazene] results in increased expression of MIR145 mRNA (PMID 23284745)
- [Tretinoin co-treated with Phenylbutyrates co-treated with 1-hydroxy-2-oxo-3,3-bis(2-aminoethyl)-1-triazene] results in increased expression of MIR146B mRNA (PMID 23284745)
- [Tretinoin co-treated with Phenylbutyrates co-treated with 1-hydroxy-2-oxo-3,3-bis(2-aminoethyl)-1-triazene] results in decreased expression of MIR155 mRNA (PMID 23284745)
- [Tretinoin co-treated with Phenylbutyrates co-treated with 1-hydroxy-2-oxo-3,3-bis(2-aminoethyl)-1-triazene] results in decreased expression of MIR15B mRNA (PMID 23284745)
- [Tretinoin co-treated with Phenylbutyrates co-treated with 1-hydroxy-2-oxo-3,3-bis(2-aminoethyl)-1-triazene] results in decreased expression of MIR18A mRNA (PMID 23284745)
- [Tretinoin co-treated with Phenylbutyrates co-treated with 1-hydroxy-2-oxo-3,3-bis(2-aminoethyl)-1-triazene] results in increased expression of MIR200B mRNA (PMID 23284745)
- [Tretinoin co-treated with Phenylbutyrates co-treated with 1-hydroxy-2-oxo-3,3-bis(2-aminoethyl)-1-triazene] results in increased expression of MIR204 mRNA (PMID 23284745)
- [Tretinoin co-treated with Phenylbutyrates co-treated with 1-hydroxy-2-oxo-3,3-bis(2-aminoethyl)-1-triazene] results in decreased expression of MIR20B mRNA (PMID 23284745)
- [Tretinoin co-treated with Phenylbutyrates co-treated with 1-hydroxy-2-oxo-3,3-bis(2-aminoethyl)-1-triazene] results in increased expression of MIR21 mRNA (PMID 23284745)
- [Tretinoin co-treated with Phenylbutyrates co-treated with 1-hydroxy-2-oxo-3,3-bis(2-aminoethyl)-1-triazene] results in increased expression of MIR210 mRNA (PMID 23284745)
- [Tretinoin co-treated with Phenylbutyrates co-treated with 1-hydroxy-2-oxo-3,3-bis(2-aminoethyl)-1-triazene] results in increased expression of MIR22 mRNA (PMID 23284745)
- [Tretinoin co-treated with Phenylbutyrates co-treated with 1-hydroxy-2-oxo-3,3-bis(2-aminoethyl)-1-triazene] results in decreased expression of MIR223 mRNA (PMID 23284745)
- [Tretinoin co-treated with Phenylbutyrates co-treated with 1-hydroxy-2-oxo-3,3-bis(2-aminoethyl)-1-triazene] results in increased expression of MIR26B mRNA (PMID 23284745)
- [Tretinoin co-treated with Phenylbutyrates co-treated with 1-hydroxy-2-oxo-3,3-bis(2-aminoethyl)-1-triazene] results in decreased expression of MIR29B1 mRNA (PMID 23284745)
- [Tretinoin co-treated with Phenylbutyrates co-treated with 1-hydroxy-2-oxo-3,3-bis(2-aminoethyl)-1-triazene] results in increased expression of MIR30A mRNA (PMID 23284745)
- [Tretinoin co-treated with Phenylbutyrates co-treated with 1-hydroxy-2-oxo-3,3-bis(2-aminoethyl)-1-triazene] results in increased expression of MIR30E mRNA (PMID 23284745)
- [Tretinoin co-treated with Phenylbutyrates co-treated with 1-hydroxy-2-oxo-3,3-bis(2-aminoethyl)-1-triazene] results in increased expression of MIR34A mRNA (PMID 23284745)
- [Tretinoin co-treated with Phenylbutyrates co-treated with 1-hydroxy-2-oxo-3,3-bis(2-aminoethyl)-1-triazene] results in increased expression of MIR362 mRNA (PMID 23284745)
- [Tretinoin co-treated with Phenylbutyrates co-treated with 1-hydroxy-2-oxo-3,3-bis(2-aminoethyl)-1-triazene] results in increased expression of MIR452 mRNA (PMID 23284745)
- [Tretinoin co-treated with Phenylbutyrates co-treated with 1-hydroxy-2-oxo-3,3-bis(2-aminoethyl)-1-triazene] results in increased expression of MIR574 mRNA (PMID 23284745)
- [Tretinoin co-treated with Phenylbutyrates co-treated with 1-hydroxy-2-oxo-3,3-bis(2-aminoethyl)-1-triazene] results in increased expression of MIR644A mRNA (PMID 23284745)
- [Tretinoin co-treated with Phenylbutyrates co-treated with 1-hydroxy-2-oxo-3,3-bis(2-aminoethyl)-1-triazene] results in decreased expression of MIR663B mRNA (PMID 23284745)
- [Tretinoin co-treated with Phenylbutyrates co-treated with 1-hydroxy-2-oxo-3,3-bis(2-aminoethyl)-1-triazene] results in decreased expression of MIR708 mRNA (PMID 23284745)
- [Tretinoin co-treated with Phenylbutyrates co-treated with 1-hydroxy-2-oxo-3,3-bis(2-aminoethyl)-1-triazene] results in decreased expression of MIR942 mRNA (PMID 23284745)
- [Tretinoin co-treated with Phenylbutyrates co-treated with 1-hydroxy-2-oxo-3,3-bis(2-aminoethyl)-1-triazene] results in increased expression of MYH6 protein (PMID 23284745)
- [Tretinoin co-treated with Phenylbutyrates co-treated with 1-hydroxy-2-oxo-3,3-bis(2-aminoethyl)-1-triazene] results in increased expression of NKX2-5 protein (PMID 23284745)
- [Tretinoin co-treated with Phenylbutyrates co-treated with 1-hydroxy-2-oxo-3,3-bis(2-aminoethyl)-1-triazene] results in increased expression of NOTCH1 protein (PMID 23284745)
- [Tretinoin co-treated with Phenylbutyrates co-treated with 1-hydroxy-2-oxo-3,3-bis(2-aminoethyl)-1-triazene] results in increased expression of NUMB protein (PMID 23284745)
- [Tretinoin co-treated with Phenylbutyrates co-treated with 1-hydroxy-2-oxo-3,3-bis(2-aminoethyl)-1-triazene] results in increased expression of SCN2A mRNA (PMID 23284745)
- [Tretinoin co-treated with Phenylbutyrates co-treated with 1-hydroxy-2-oxo-3,3-bis(2-aminoethyl)-1-triazene] results in increased expression of SCN2A protein (PMID 23284745)
- [Tretinoin co-treated with Phenylbutyrates co-treated with 1-hydroxy-2-oxo-3,3-bis(2-aminoethyl)-1-triazene] results in increased expression of SCN5A mRNA (PMID 23284745)
- [Tretinoin co-treated with Phenylbutyrates co-treated with 1-hydroxy-2-oxo-3,3-bis(2-aminoethyl)-1-triazene] results in increased expression of SCN5A protein (PMID 23284745)

Effects on cell and tissue processes:
- 1-hydroxy-2-oxo-3,3-bis(2-aminoethyl)-1-triazene results in decreased cell population proliferation, in Pulmonary Artery, Myocytes, Smooth Muscle, Cells, Cultured (PMID 24899690)
- [2-(3,4-dimethoxybenzyl)-7-(1-(1-hydroxyethyl)-4-phenylbutyl)-5-methylimidazo(5,1-f)(1,2,4)triazin-4 (3H)-one co-treated with 1-hydroxy-2-oxo-3,3-bis(2-aminoethyl)-1-triazene] results in decreased cell population proliferation, in Pulmonary Artery, Myocytes, Smooth Muscle, Cells, Cultured (PMID 24899690)
- 1-hydroxy-2-oxo-3,3-bis(2-aminoethyl)-1-triazene results in increased positive regulation of blood vessel endothelial cell migration, in Human Umbilical Vein Endothelial Cells (PMID 18575783)
- N-(oxo-5,6-dihydrophenanthridin-2-yl)-N,N-dimethylacetamide hydrochloride inhibits the reaction [1-hydroxy-2-oxo-3,3-bis(2-aminoethyl)-1-triazene results in increased positive regulation of blood vessel endothelial cell migration], in Human Umbilical Vein Endothelial Cells (PMID 18575783)
- 1-hydroxy-2-oxo-3,3-bis(2-aminoethyl)-1-triazene inhibits the reaction [[lipopolysaccharide, Escherichia coli O111 B4 co-treated with IL1B protein] results in increased positive regulation of leukocyte adhesion to vascular endothelial cell], in Neutrophils, Human Umbilical Vein Endothelial Cells, Cells, Cultured (PMID 14762100)
- Nitric Oxide deficiency inhibits the reaction [1-hydroxy-2-oxo-3,3-bis(2-aminoethyl)-1-triazene inhibits the reaction [[lipopolysaccharide, Escherichia coli O111 B4 co-treated with IL1B protein] results in increased positive regulation of leukocyte adhesion to vascular endothelial cell]], in Neutrophils, Human Umbilical Vein Endothelial Cells, Cells, Cultured (PMID 14762100)
- 1-hydroxy-2-oxo-3,3-bis(2-aminoethyl)-1-triazene results in increased positive regulation of nitric oxide biosynthetic process, in Human Umbilical Vein Endothelial Cells (PMID 18575783)
